ethyl 2-amino-6-bromo-4-(1-cyano-2-ethoxy-2-oxoethyl)-4H-chromene-3-carboxylate
organism not stated, Comparative Toxicogenomics Database, MeSH C456800

Ethyl 2-amino-6-bromo-4-(1-cyano-2-ethoxy-2-oxoethyl)-4H-chromene-3-carboxylate results in decreased activity of protein:
- BCL2 (PMID 11964319)

Interactions in context:
- 2-(2-amino-3-methoxyphenyl)-4H-1-benzopyran-4-one inhibits the reaction [ethyl 2-amino-6-bromo-4-(1-cyano-2-ethoxy-2-oxoethyl)-4H-chromene-3-carboxylate inhibits the reaction [BCL2 protein inhibits the reaction [esculetin affects the localization of BAX protein]]] (PMID 19786087)
- ethyl 2-amino-6-bromo-4-(1-cyano-2-ethoxy-2-oxoethyl)-4H-chromene-3-carboxylate inhibits the reaction [BCL2 protein inhibits the reaction [esculetin affects the localization of BAX protein]] (PMID 19786087)
- 2-(2-amino-3-methoxyphenyl)-4H-1-benzopyran-4-one inhibits the reaction [[ethyl 2-amino-6-bromo-4-(1-cyano-2-ethoxy-2-oxoethyl)-4H-chromene-3-carboxylate co-treated with BCL2 protein co-treated with esculetin] results in increased activity of CASP3 protein] (PMID 19786087)
- 2-(2-amino-3-methoxyphenyl)-4H-1-benzopyran-4-one inhibits the reaction [[ethyl 2-amino-6-bromo-4-(1-cyano-2-ethoxy-2-oxoethyl)-4H-chromene-3-carboxylate co-treated with BCL2 protein co-treated with esculetin] results in increased activity of CASP8 protein] (PMID 19786087)
- 2-(2-amino-3-methoxyphenyl)-4H-1-benzopyran-4-one inhibits the reaction [[ethyl 2-amino-6-bromo-4-(1-cyano-2-ethoxy-2-oxoethyl)-4H-chromene-3-carboxylate co-treated with BCL2 protein co-treated with esculetin] results in increased activity of CASP9 protein] (PMID 19786087)
- 2-(2-amino-3-methoxyphenyl)-4H-1-benzopyran-4-one inhibits the reaction [ethyl 2-amino-6-bromo-4-(1-cyano-2-ethoxy-2-oxoethyl)-4H-chromene-3-carboxylate inhibits the reaction [BCL2 protein inhibits the reaction [esculetin results in increased expression of TNFRSF10A protein]]] (PMID 19786087)
- [ethyl 2-amino-6-bromo-4-(1-cyano-2-ethoxy-2-oxoethyl)-4H-chromene-3-carboxylate co-treated with BCL2 protein co-treated with esculetin] results in increased activity of CASP3 protein (PMID 19786087)
- [ethyl 2-amino-6-bromo-4-(1-cyano-2-ethoxy-2-oxoethyl)-4H-chromene-3-carboxylate co-treated with BCL2 protein co-treated with esculetin] results in increased activity of CASP8 protein (PMID 19786087)
- [ethyl 2-amino-6-bromo-4-(1-cyano-2-ethoxy-2-oxoethyl)-4H-chromene-3-carboxylate co-treated with BCL2 protein co-treated with esculetin] results in increased activity of CASP9 protein (PMID 19786087)
- ethyl 2-amino-6-bromo-4-(1-cyano-2-ethoxy-2-oxoethyl)-4H-chromene-3-carboxylate inhibits the reaction [BCL2 protein inhibits the reaction [esculetin results in increased expression of TNFRSF10A protein]] (PMID 19786087)

Effects on cell and tissue processes:
- 2-(2-chloro-4-iodophenylamino)-N-cyclopropylmethoxy-3,4-difluorobenzamide inhibits the reaction [BCL2 inhibits the reaction [ethyl 2-amino-6-bromo-4-(1-cyano-2-ethoxy-2-oxoethyl)-4H-chromene-3-carboxylate results in increased apoptotic process]], in Bone Marrow, Cell Line, Tumor (PMID 11964319)
- 2-(2-chloro-4-iodophenylamino)-N-cyclopropylmethoxy-3,4-difluorobenzamide promotes the reaction [ethyl 2-amino-6-bromo-4-(1-cyano-2-ethoxy-2-oxoethyl)-4H-chromene-3-carboxylate results in increased apoptotic process], in Bone Marrow, Cell Line, Tumor (PMID 11964319)
- BCL2 inhibits the reaction [ethyl 2-amino-6-bromo-4-(1-cyano-2-ethoxy-2-oxoethyl)-4H-chromene-3-carboxylate results in increased apoptotic process], in Bone Marrow, Cell Line, Tumor (PMID 11964319)
- ethyl 2-amino-6-bromo-4-(1-cyano-2-ethoxy-2-oxoethyl)-4H-chromene-3-carboxylate results in increased apoptotic process, in Bone Marrow, Cell Line, Tumor (PMID 11964319)
- 2-(2-chloro-4-iodophenylamino)-N-cyclopropylmethoxy-3,4-difluorobenzamide promotes the reaction [ethyl 2-amino-6-bromo-4-(1-cyano-2-ethoxy-2-oxoethyl)-4H-chromene-3-carboxylate results in decreased cell population proliferation], in Bone Marrow, Cell Line, Tumor (PMID 11964319)
- ethyl 2-amino-6-bromo-4-(1-cyano-2-ethoxy-2-oxoethyl)-4H-chromene-3-carboxylate results in decreased cell population proliferation, in Bone Marrow, Cell Line, Tumor (PMID 11964319)
